A concise schematic of THC and CBCA anticancer mechanisms
Unveiling the Antioxidant Role of Hemp Oils in Cancer Prevention and Treatment. Marios C. Christodoulou, et al. Cancers (Basel). 2025 Jul;17(13). PMC12248707, F2

(a) A concise schematic of THC and CBCA anticancer mechanisms. ATP-binding cassette transporter; ALDH, aldehyde dehydrogenase; BCL-2, the activity of B-cell lymphoma-2; CB1, cannabinoid receptor type 1; CB2, cannabinoid receptor type 2; CBCA, cannabichromenic acid; CBD, cannabidiol; CD, clusters of differentiation; cyt c, cytochrome c; ECM, extracellular matrix; ER stress, endoplasmic reticulum stress; FZD, Wnt frizzled receptor; HH-GLI, Hedgehog-GLI; ID1, an inhibitor of DNA binding; TRPV2, transient receptor potential cation channel subfamily V member 2. (b) A concise schematic of CBD anticancer mechanism. CD133 (cluster of differentiation 133), ALDH (aldehyde dehydrogenase), FZD (frizzled receptor), CD117 (c-Kit), Wnt (Wingless-related integration site), CB1/CB2 (cannabinoid receptors 1 and 2), TRPV2 (transient receptor potential vanilloid 2), CD44 (cluster of differentiation 44), ABC (ATP-binding cassette), HH-GLI (Hedgehog–GLIoma) pathway, ER (endoplasmic reticulum) stress, PI3K (phosphoinositide 3-kinase), AKT, mTOR (mechanistic target of rapamycin) pathway, IκB (inhibitor of κB), NF-κB (nuclear factor κ-light-chain-enhancer of activated B-cells), BCL-2 (B-cell lymphoma 2), BAX (Bcl-2–associated X protein), ECM (extracellular matrix), GSK3-β (glycogen synthase kinase 3 β), ID1 (inhibitor of DNA binding 1) and cyt c (cytochrome c). Figure 2a,b, were taken with permission from Koltai et al. [144]

Possible Homo sapiens genes, matched automatically to the figure's text: TRPV2, CD44, GSK3B, MTOR, BAX, CTNNB1, ID1
